Class: enzyme

Members:
mitogen-activated protein kinase kinase kinase 9: MAP3K9 (mitogen-activated protein kinase kinase kinase 9)
mitogen-activated protein kinase kinase kinase 10: MAP3K10 (mitogen-activated protein kinase kinase kinase 10)
mitogen-activated protein kinase kinase kinase 11: MAP3K11 (mitogen-activated protein kinase kinase kinase 11)
ZAK sterile alpha motif and leucine zipper containing kinase AZK: MAP3K20 (mitogen-activated protein kinase kinase kinase 20)

Target family: MLK subfamily